Torres2019 - Contextualized P. pastoris GSMM under glucose growth and various oxygenation levels (BioModels MODEL1910040001): Alanine and Aspartate Metabolism
Organism: Komagataella pastoris
12 reactions and 11 genes.

1. L-aspartate oxidase, EC 1.4.3.2
   H2O + Oxygen + L-Aspartate => Ammonium + H2O2 + Oxaloacetate  (cytosol)
   Genes: COBRAProtein352

2. aspartate transaminase, EC 2.6.1.1
   2-Oxoglutarate + L-Aspartate <=> L-Glutamate + Oxaloacetate  (cytosol)
   Genes: COBRAProtein46

3. L-alanine transaminase, EC 2.6.1.2
   2-Oxoglutarate + L-Alanine <=> L-Glutamate + Pyruvate  (cytosol)
   Genes: COBRAProtein132

4. D-Alanine Oxidase, EC 1.4.3.3
   Oxygen + H2O + D-Alanine => H2O2 + Ammonium + Pyruvate  (peroxisome)
   Genes: COBRAProtein352

5. Docosanoyl-CoA[x]:oxygen 2-oxidoreductase, EC 1.3.3.6
   Oxygen + Tetracosanoyl-CoA => H2O2 + trans-Tetracosa-2-enoyl-CoA  (peroxisome)
   Genes: COBRAProtein97

6. asparagine synthase (glutamine-hydrolysing), EC 6.3.5.4
   H2O + L-Glutamine + ATP + L-Aspartate => Diphosphate + H+ + L-Glutamate + AMP + L-Asparagine  (cytosol)
   Genes: COBRAProtein683 or COBRAProtein682

7. aspartate kinase, irreversible, EC 2.7.2.4
   ATP + L-Aspartate => ADP + 4-Phospho-L-aspartate  (cytosol)
   Genes: COBRAProtein687

8. aspartate-semialdehyde dehydrogenase, irreversible, EC 1.2.1.11
   H+ + NADPH + 4-Phospho-L-aspartate => Phosphate + NADP + L-Aspartate 4-semialdehyde  (cytosol)
   Genes: COBRAProtein680

9. aspartate transaminase, peroxisomal, EC 2.6.1.1
   2-Oxoglutarate + L-Aspartate => Oxaloacetate + L-Glutamate  (peroxisome)
   Genes: COBRAProtein46 Closed in the default model.

10. homocysteine S-methyltransferase, EC 2.1.1.10
   S-Adenosyl-L-methionine + L-Homocysteine => H+ + L-Methionine + S-Adenosyl-L-homocysteine  (cytosol)
   Genes: COBRAProtein816 or COBRAProtein227

11. L-alanine transaminase, mitochondrial, EC 2.6.1.2
   Pyruvate + L-Glutamate => 2-Oxoglutarate + L-Alanine  (mitochondria)
   Genes: COBRAProtein132

12. aspartate transaminase, EC 2.6.1.1
   2-Oxoglutarate + L-Aspartate <=> L-Glutamate + Oxaloacetate  (mitochondria)
   Genes: COBRAProtein42

Genes: COBRAProtein132, COBRAProtein352, COBRAProtein97, COBRAProtein680, COBRAProtein683, COBRAProtein682, COBRAProtein687, COBRAProtein46, COBRAProtein42, COBRAProtein816, COBRAProtein227